Pyrimidine metabolism in Kluyveromyces lactis NRRL Y-1140
Subsystem of OptFlux repository model iOD907, a genome-scale metabolic model of Kluyveromyces lactis NRRL Y-1140. It holds 60 reactions and 27 genes.

1. R00965 C3 (Orotidine5'-phosphate=>UMP+CO2), EC 4.1.1.23
   C01103_Orotidine 5'-phosphate_C10H13N2O11P → C00105 UMP + C00011 CO2  (cytoplasmic)
   Genes: URA3_KLLA0E22771g

2. R00966 C3 (UMP+Diphosphate=>Uracil+5-Phospho-alpha-D-ribose1-diphosphate), EC 2.4.2.9
   C00013 Diphosphate + C00105 UMP → C00106 Uracil + C00119_5-Phospho-alpha-D-ribose 1-diphosphate_C5H13O14P3  (cytoplasmic)
   Genes: FUR1_KLULA_KLLA0E22903g

3. R01870 C3 (Orotidine5'-phosphate+Diphosphate<=>Orotate+5-Phospho-alpha-D-ribose1-diphosphate), EC 2.4.2.10
   C00013 Diphosphate + C01103_Orotidine 5'-phosphate_C10H13N2O11P ⇌ C00119_5-Phospho-alpha-D-ribose 1-diphosphate_C5H13O14P3 + C00295 Orotate  (cytoplasmic)
   Genes: URA3_KLLA0E22771g or URA5_KLLA0D01903g

4. R01867 C3 ((S)-Dihydroorotate+Fumarate<=>Orotate+Succinate), EC 1.3.98.1
   C00337 (S)-Dihydroorotate + C00122 Fumarate ⇌ C00042 Succinate + C00295 Orotate  (cytoplasmic)
   Genes: URA1_KLLA0C19360g

5. R00158 C3 (ATP+UMP=>ADP+UDP), EC 2.7.4.14, 2.7.4.22, 2.7.4.4
   C00105 UMP + C00002 ATP → C00015 UDP + C00008 ADP  (cytoplasmic)
   Genes: URA6_KLULA_KLLA0E08053g

6. R01665 C3 (ATP+dCMP<=>ADP+dCDP), EC 2.7.4.1, 2.7.4.14
   C00002 ATP + C00239 dCMP ⇌ C00705 dCDP + C00008 ADP  (cytoplasmic)
   Genes: URA6_KLULA_KLLA0E08053g

7. R00156 C3 (ATP+UDP<=>ADP+UTP), EC 2.7.4.6
   C00015 UDP + C00002 ATP ⇌ C00075 UTP + C00008 ADP  (cytoplasmic)
   Genes: YNK1_KLULA_KLLA0D03696g

8. R02326 C3 (ATP+dCDP<=>ADP+dCTP), EC 2.7.4.6
   C00705 dCDP + C00002 ATP ⇌ C00458 dCTP + C00008 ADP  (cytoplasmic)
   Genes: YNK1_KLULA_KLLA0D03696g

9. R02371 C3 (dCTP+Cytidine=>dCDP+CMP), EC 2.7.1.48
   C00475 Cytidine + C00458 dCTP → C00705 dCDP + C00055 CMP  (cytoplasmic)
   Genes: DAS2_KLULA_KLLA0B06710g or URK1_KLULA_KLLA0F06182g

10. R00511 C3 (CMP+H2O=>Cytidine+Orthophosphate), EC 3.1.3.5
   C00001 H2O + C00055 CMP → C00475 Cytidine + C00009 Orthophosphate  (cytoplasmic)
   Genes: ISN1_KLULA_KLLA0A02365g

11. R02484 C3 (Deoxyuridine+Orthophosphate=>Uracil+2-Deoxy-D-ribose1-phosphate), EC 2.4.2.1, 2.4.2.23, 2.4.2.4
   C00526 Deoxyuridine + C00009 Orthophosphate → C00106 Uracil + C00672_2-Deoxy-D-ribose 1-phosphate_C5H11O7P  (cytoplasmic)
   Genes: PNP1_KLULA_KLLA0C16621g

12. R00962 C3 (ITP+Cytidine=>IDP+CMP), EC 2.7.1.48
   C00475 Cytidine + C00081 ITP → C00104 IDP + C00055 CMP  (cytoplasmic)
   Genes: DAS2_KLULA_KLLA0B06710g or URK1_KLULA_KLLA0F06182g

13. R00517 C3 (GTP+Cytidine=>GDP+CMP), EC 2.7.1.48
   C00475 Cytidine + C00044 GTP → C00055 CMP + C00035 GDP  (cytoplasmic)
   Genes: DAS2_KLULA_KLLA0B06710g or URK1_KLULA_KLLA0F06182g

14. R01548 C3 (dATP+Cytidine=>dADP+CMP), EC 2.7.1.48
   C00475 Cytidine + C00131 dATP → C00206 dADP + C00055 CMP  (cytoplasmic)
   Genes: DAS2_KLULA_KLLA0B06710g or URK1_KLULA_KLLA0F06182g

15. R02091 C3 (dGTP+Cytidine=>dGDP+CMP), EC 2.7.1.48
   C00475 Cytidine + C00286 dGTP → C00055 CMP + C00361 dGDP  (cytoplasmic)
   Genes: DAS2_KLULA_KLLA0B06710g or URK1_KLULA_KLLA0F06182g

16. R02372 C3 (dUTP+Cytidine=>dUDP+CMP), EC 2.7.1.48
   C00460 dUTP + C00475 Cytidine → C00055 CMP + C01346 dUDP  (cytoplasmic)
   Genes: DAS2_KLULA_KLLA0B06710g or URK1_KLULA_KLLA0F06182g

17. R00513 C3 (ATP+Cytidine=>ADP+CMP), EC 2.7.1.48
   C00002 ATP + C00475 Cytidine → C00055 CMP + C00008 ADP  (cytoplasmic)
   Genes: DAS2_KLULA_KLLA0B06710g or URK1_KLULA_KLLA0F06182g

18. R02096 C3 (dTTP+Cytidine=>dTDP+CMP), EC 2.7.1.48
   C00475 Cytidine + C00459 dTTP → C00055 CMP + C00363 dTDP  (cytoplasmic)
   Genes: DAS2_KLULA_KLLA0B06710g or URK1_KLULA_KLLA0F06182g

19. R02093 C3 (ATP+dTDP=>ADP+dTTP), EC 2.7.4.6
   C00002 ATP + C00363 dTDP → C00459 dTTP + C00008 ADP  (cytoplasmic)
   Genes: YNK1_KLULA_KLLA0D03696g

20. R02097 C3 (dTTP+Uridine=>dTDP+UMP), EC 2.7.1.48
   C00299 Uridine + C00459 dTTP → C00105 UMP + C00363 dTDP  (cytoplasmic)
   Genes: DAS2_KLULA_KLLA0B06710g or URK1_KLULA_KLLA0F06182g

21. R00963 C3 (UMP+H2O=>Uridine+Orthophosphate), EC 3.1.3.5
   C00105 UMP + C00001 H2O → C00299 Uridine + C00009 Orthophosphate  (cytoplasmic)
   Genes: ISN1_KLULA_KLLA0A02365g

22. R00967 C3 (UTP+Uridine=>UDP+UMP), EC 2.7.1.48
   C00075 UTP + C00299 Uridine → C00105 UMP + C00015 UDP  (cytoplasmic)
   Genes: DAS2_KLULA_KLLA0B06710g or URK1_KLULA_KLLA0F06182g

23. R00155 C3 (UDP+H2O=>UMP+Orthophosphate), EC 3.6.1.5, 3.6.1.6
   C00001 H2O + C00015 UDP → C00105 UMP + C00009 Orthophosphate  (cytoplasmic)
   Genes: YND1_KLULA_KLLA0D13662g

24. R02332 C3 (dUTP+Uridine=>dUDP+UMP), EC 2.7.1.48
   C00460 dUTP + C00299 Uridine → C00105 UMP + C01346 dUDP  (cytoplasmic)
   Genes: DAS2_KLULA_KLLA0B06710g or URK1_KLULA_KLLA0F06182g

25. R00970 C3 (ITP+Uridine=>IDP+UMP), EC 2.7.1.48
   C00299 Uridine + C00081 ITP → C00105 UMP + C00104 IDP  (cytoplasmic)
   Genes: DAS2_KLULA_KLLA0B06710g or URK1_KLULA_KLLA0F06182g

26. R00964 C3 (ATP+Uridine=>ADP+UMP), EC 2.7.1.48
   C00002 ATP + C00299 Uridine → C00105 UMP + C00008 ADP  (cytoplasmic)
   Genes: DAS2_KLULA_KLLA0B06710g or URK1_KLULA_KLLA0F06182g

27. R01549 C3 (dATP+Uridine=>dADP+UMP), EC 2.7.1.48
   C00299 Uridine + C00131 dATP → C00206 dADP + C00105 UMP  (cytoplasmic)
   Genes: DAS2_KLULA_KLLA0B06710g or URK1_KLULA_KLLA0F06182g

28. R02327 C3 (dCTP+Uridine=>dCDP+UMP), EC 2.7.1.48
   C00299 Uridine + C00458 dCTP → C00705 dCDP + C00105 UMP  (cytoplasmic)
   Genes: DAS2_KLULA_KLLA0B06710g or URK1_KLULA_KLLA0F06182g

29. R00968 C3 (GTP+Uridine=>GDP+UMP), EC 2.7.1.48
   C00044 GTP + C00299 Uridine → C00105 UMP + C00035 GDP  (cytoplasmic)
   Genes: DAS2_KLULA_KLLA0B06710g or URK1_KLULA_KLLA0F06182g

30. R01880 C3 (dGTP+Uridine=>dGDP+UMP), EC 2.7.1.48
   C00286 dGTP + C00299 Uridine → C00105 UMP + C00361 dGDP  (cytoplasmic)
   Genes: DAS2_KLULA_KLLA0B06710g or URK1_KLULA_KLLA0F06182g

31. R01080 C3 (Uridine+H2O=>Uracil+D-Ribose), EC 3.2.2.3
   C00001 H2O + C00299 Uridine → C00121 D-Ribose + C00106 Uracil  (cytoplasmic)
   Genes: URH1_KLULA_KLLA0C06721g

32. R02092 C3 (dTDP+H2O=>dTMP+Orthophosphate), EC 3.6.1.5
   C00001 H2O + C00363 dTDP → C00364 dTMP + C00009 Orthophosphate  (cytoplasmic)
   Genes: YND1_KLULA_KLLA0D13662g

33. R01569 C3 (dTMP+H2O=>Thymidine+Orthophosphate), EC 3.1.3.35, 3.1.3.5
   C00001 H2O + C00364 dTMP → C00214 Thymidine + C00009 Orthophosphate  (cytoplasmic)
   Genes: ISN1_KLULA_KLLA0A02365g

34. R02094 C3 (ATP+dTMP=>ADP+dTDP), EC 2.7.4.12, 2.7.4.9
   C00002 ATP + C00364 dTMP → C00008 ADP + C00363 dTDP  (cytoplasmic)
   Genes: CDC8_KLULA_KLLA0B06556g

35. R02095 C3 (dTTP+H2O=>dTDP+Orthophosphate), EC 3.6.1.39, 3.6.1.5
   C00001 H2O + C00459 dTTP → C00363 dTDP + C00009 Orthophosphate  (cytoplasmic)
   Genes: YND1_KLULA_KLLA0D13662g

36. R00516 C3 (UTP+Cytidine=>UDP+CMP), EC 2.7.1.48
   C00075 UTP + C00475 Cytidine → C00055 CMP + C00015 UDP  (cytoplasmic)
   Genes: DAS2_KLULA_KLLA0B06710g or URK1_KLULA_KLLA0F06182g

37. R01878 C3 (Cytidine+H2O=>Uridine+NH3), EC 3.5.4.5
   C00001 H2O + C00475 Cytidine → C00299 Uridine + C00014 NH3  (cytoplasmic)
   Genes: CDD1_KLULA_KLLA0D18414g

38. R00571 C3 (ATP+UTP+NH3=>ADP+Orthophosphate+CTP), EC 6.3.4.2
   C00014 NH3 + C00075 UTP + C00002 ATP → C00063 CTP + C00008 ADP + C00009 Orthophosphate  (cytoplasmic)
   Genes: URA7_KLULA_KLLA0E05545g

39. R02022 C3 (CTP+Thioredoxin=>dCTP+Thioredoxindisulfide+H2O), EC 1.17.4.2
   C00063 CTP + C00342 Thioredoxin → C00001 H2O + C00458 dCTP + C00343_Thioredoxin disulfide_C10H12N4O4S2R4  (cytoplasmic)
   Genes: TRX1_KLULA_KLLA0E16347g

40. R01993 C3 ((S)-Dihydroorotate+H2O<=>N-Carbamoyl-L-aspartate), EC 3.5.2.3
   C00337 (S)-Dihydroorotate + C00001 H2O ⇌ C00438 N-Carbamoyl-L-aspartate  (cytoplasmic)
   Genes: URA4_KLULA_KLLA0D02926g or URA2_KLULA_KLLA0E15357g

41. R00974 C3 (Cytosine+H2O=>Uracil+NH3), EC 3.5.4.1
   C00001 H2O + C00380 Cytosine → C00106 Uracil + C00014 NH3  (cytoplasmic)
   Genes: FCY1_KLULA_KLLA0B08437g

42. R02485 C3 (Deoxycytidine+H2O=>Deoxyuridine+NH3), EC 3.5.4.14, 3.5.4.5
   C00001 H2O + C00881 Deoxycytidine → C00526 Deoxyuridine + C00014 NH3  (cytoplasmic)
   Genes: CDD1_KLULA_KLLA0D18414g

43. R02102 C3 (dUMP+H2O=>Deoxyuridine+Orthophosphate), EC 3.1.3.5
   C00001 H2O + C00365 dUMP → C00526 Deoxyuridine + C00009 Orthophosphate  (cytoplasmic)
   Genes: ISN1_KLULA_KLLA0A02365g

44. R01663 C3 (dCMP+H2O=>dUMP+NH3), EC 3.5.4.12
   C00001 H2O + C00239 dCMP → C00014 NH3 + C00365 dUMP  (cytoplasmic)
   Genes: DCD1_KLULA_KLLA0D08074g

45. R02098 C3 (ATP+dUMP=>ADP+dUDP), EC 2.7.4.4, 2.7.4.9
   C00002 ATP + C00365 dUMP → C00008 ADP + C01346 dUDP  (cytoplasmic)
   Genes: CDC8_KLULA_KLLA0B06556g

46. R00573 C3 (ATP+UTP+L-Glutamine+H2O=>ADP+Orthophosphate+CTP+L-Glutamate), EC 6.3.4.2
   C00001 H2O + C00075 UTP + C00002 ATP + C00064 L-Glutamine → C00063 CTP + C00025 L-Glutamate + C00008 ADP + C00009 Orthophosphate  (cytoplasmic)
   Genes: URA7_KLULA_KLLA0E05545g

47. R00569 C3 (CTP+H2O=>CDP+Orthophosphate), EC 3.6.1.5
   C00063 CTP + C00001 H2O → C00112 CDP + C00009 Orthophosphate  (cytoplasmic)
   Genes: YND1_KLULA_KLLA0D13662g

48. R02024 C3 (Thioredoxin+CDP=>dCDP+Thioredoxindisulfide+H2O), EC 1.17.4.1
   C00112 CDP + C00342 Thioredoxin → C00001 H2O + C00705 dCDP + C00343_Thioredoxin disulfide_C10H12N4O4S2R4  (cytoplasmic)
   Genes: RNR2_KLULA_KLLA0F15103g and RNR1B_KLULA_KLLA0F01188g or RNR2_KLULA_KLLA0F15103g and RNR1A_KLULA_KLLA0C07887g

49. R02023 C3 (dUTP+Thioredoxindisulfide+H2O<=>UTP+Thioredoxin), EC 1.17.4.2
   C00460 dUTP + C00001 H2O + C00343_Thioredoxin disulfide_C10H12N4O4S2R4 ⇌ C00075 UTP + C00342 Thioredoxin  (cytoplasmic)
   Genes: TRX1_KLULA_KLLA0E16347g

50. R00159 C3 (UTP+H2O=>UDP+Orthophosphate), EC 3.6.1.39, 3.6.1.5
   C00001 H2O + C00075 UTP → C00015 UDP + C00009 Orthophosphate  (cytoplasmic)
   Genes: YND1_KLULA_KLLA0D13662g

51. R00662 C3 (UTP+H2O=>UMP+Diphosphate), EC 3.6.1.19, 3.6.1.8
   C00001 H2O + C00075 UTP → C00013 Diphosphate + C00105 UMP  (cytoplasmic)
   Genes: HAM1_KLLA0B14058g

52. R01664 C3 (dCMP+H2O=>Deoxycytidine+Orthophosphate), EC 3.1.3.5
   C00001 H2O + C00239 dCMP → C00881 Deoxycytidine + C00009 Orthophosphate  (cytoplasmic)
   Genes: ISN1_KLULA_KLLA0A02365g

53. R01666 C3 (ATP+Deoxycytidine=>ADP+dCMP), EC 2.7.1.74
   C00002 ATP + C00881 Deoxycytidine → C00239 dCMP + C00008 ADP  (cytoplasmic)
   Genes: URK1_KLULA_KLLA0F06182g

54. R00514 C3 (CDP+H2O=>CMP+Orthophosphate), EC 3.6.1.5
   C00001 H2O + C00112 CDP → C00055 CMP + C00009 Orthophosphate  (cytoplasmic)
   Genes: YND1_KLULA_KLLA0D13662g

55. R02100 C3 (dUTP+H2O=>dUMP+Diphosphate), EC 3.6.1.19
   C00460 dUTP + C00001 H2O → C00013 Diphosphate + C00365 dUMP  (cytoplasmic)
   Genes: DUT1_KLLA0D15697g

56. R02016 C3 (Thioredoxindisulfide+NADPH+H+=>Thioredoxin+NADP+), EC 1.8.1.9
   C00005 NADPH + C00080 H+ + C00343_Thioredoxin disulfide_C10H12N4O4S2R4 → C00006 NADP+ + C00342 Thioredoxin  (cytoplasmic)
   Genes: TRR1_KLLA0E21605g or TRXR_KLULA_KLLA0F15037g

57. R02093 C4 (ATP+dTDP=>ADP+dTTP), EC 2.7.4.6
   C00002 ATP + C00363 dTDP → C00459 dTTP + C00008 ADP  (mitochondrial)
   Genes: YNK1_KLULA_KLLA0D03696g

58. R00156 C4 (ATP+UDP<=>ADP+UTP), EC 2.7.4.6
   C00015 UDP + C00002 ATP ⇌ C00075 UTP + C00008 ADP  (mitochondrial)
   Genes: YNK1_KLULA_KLLA0D03696g

59. R02016 C4 (Thioredoxindisulfide+NADPH+H+=>Thioredoxin+NADP+), EC 1.8.1.9
   C00005 NADPH + C00080 H+ + C00343_Thioredoxin disulfide_C10H12N4O4S2R4 → C00006 NADP+ + C00342 Thioredoxin  (mitochondrial)
   Genes: TRR1_KLLA0E21605g or TRXR_KLULA_KLLA0F15037g

60. R00158 C4 (ATP+UMP=>ADP+UDP), EC 2.7.4.14
   C00105 UMP + C00002 ATP → C00015 UDP + C00008 ADP  (mitochondrial)
   Genes: URA6_KLULA_KLLA0E08053g